References for The LbfU Siderophore Porin (LSP) Family (TC 1.B.101)
============================================================

Majewska, M., A. Słomka, and A. Hanaka. (2024). Siderophore-producing bacteria from Spitsbergen soils-novel agents assisted in bioremediation of the metal-polluted soils. Environ Sci Pollut Res Int 31: 32371-32381.
Ramakrishnan, G., A. Meeker, and B. Dragulev. (2008). fslE is necessary for siderophore-mediated iron acquisition in Francisella tularensis Schu S4. J. Bacteriol. 190: 5353-5361.